Automatic matches of the figure's words to Homo sapiens gene names (unchecked): BCR, LYN, BLNK, SYK, BTK, PLCG2, CD19, HCK, RAC2, MTOR

Caption: Canonical and alternative signaling pathways in B-cells. The canonical B-cell receptor signaling pathway is shown (left) highlighting BTK (blue) and BTK inhibitors (BTKi—Orange). BTKi resistance alternative signaling pathways are shown (right) highlighting alternative signaling from activating mutations in PLCG2 (green), mutations in NFkB (orange), signaling through activation of cell surface receptor CD19 (yellow), epigenetic signaling described from RAC2 activation (blue), or proposed noncatalytic signaling of kinase dead mutated BTK through HCK activation (purple)
Paper: Resisting the Resistance: Navigating BTK Mutations in Chronic Lymphocytic Leukemia (CLL). Alexandra Chirino, et al. Genes (Basel). 2023 Dec;14(12). PMC10742473, F4
Pathway figure: Canonical and alternative signaling pathways in B-cells
